# PNOC
Organism: Homo sapiens
Identifier: Q13519
Protein name: Prepronociceptin

Regulation collected from pathway and interaction resources:
MYC (Myc proto-oncogene protein) inhibits PNOC [SPIKE; PMID 17093053]
CREB1 (Cyclic AMP-responsive element-binding protein 1) induces transcription of PNOC [ExTRI, GEREDB, NTNU.Curated; PMID 12203390, 22542942]
AR (Androgen receptor) regulates transcription of PNOC [HTRIdb; PMID 20610535]
SP1 (Transcription factor Sp1) induces transcription of PNOC [DoRothEA-A, ExTRI, GEREDB, HTRI, HTRIdb, RegNetwork, TRED, TRRUST, DoRothEA confidence A; PMID 12062800]

Intercellular roles and location: ecm, extracellular, intracellular, ligand, secreted